Complex: Gnaz-Rgs17 complex
Organism: Mus musculus
Source: CORUM 5.0

Subunits:
1. Gnaz
2. Rgs17